Glycan: (Gal)4 (GlcNAc)6 (LFuc)1 (Man)3 (Neu5Ac)4
KEGG glycan G06333

## Properties
  Mass: 3683.4
  Composition: (Gal)4 (GlcNAc)6 (LFuc)1 (Man)3 (Neu5Ac)4

## Cross-references
  CCSD
  GlyTouCan: G93758YP
  JCGGDB: JCGG-STR012379
